Schematic presentation of BAD serine 134 phosphorylation in RAF and RAS mutant tumor cells
BAD Contributes to RAF-mediated Proliferation and Cooperates with B-RAF-V600E in Cancer Signaling. Lisa Polzien, et al. J Biol Chem. 2011 May 20;286(20):17934-17944. PMC3093868, FIGURE 9

Schematic presentation of BAD serine 134 phosphorylation in RAF and RAS mutant tumor cells. Stimulation of receptor tyrosine kinase (TRK) at the plasma membrane (PM) leads to activation of RAS GTPases and RAF kinases. The cell lines HCT 116, DX3, and MEL-Juso carry mutated RAS genes, resulting in enhanced activation of the PI3K/Akt pathway. Although Akt was shown to be a BAD-targeting kinase, it has a minor contribution in phosphorylating BAD at serine 134. The cell lines A375 and SK-MEL-28 harbor an activating mutation within B-RAF (V600E) that leads to elevated phosphorylation of BAD serine 134, mainly through the MEK-ERK cascade. The specific inhibitors of RAF, MEK, and PI3K are highlighted in blue boxes. Phosphorylation of BAD at serine 134 affects the efficiency of apoptosis and proliferation. Thick arrows indicate enhanced activation or phosphorylation. For more details, see “Results” and “Discussion” sections.
